MNXR204632: reaction in the MetaNetX namespace

Reaction: Donepezil Metabolite M13 (MNXM1560599) [side 1] = Donepezil Metabolite M13 (MNXM1560599) [side 2]
Mass and charge balanced. Transport between compartments.
Compounds:
- Donepezil Metabolite M13 (MNXM1560599; vmhM:dnpz_m13), C28H33NO9, charge 0, SMILES O=C1C2=CC(O[C@@H]3O[C@H](C(=O)O)[C@@H](O)[C@H](O)[C@H]3O)=C(O)C=C2CC1CC1CCN(CC2=CC=CC=C2)CC1

The same reaction in each source database:
- VMH DNPZ_M13t: Donepezil Metabolite M13 [extracellular] => Donepezil Metabolite M13 [cytosol]
- VMH DNPZ_M13tex: Donepezil Metabolite M13 [extracellular] => Donepezil Metabolite M13 [periplasm]
